superpathway of geranylgeranylpyrophosphate biosynthesis I (via mevalonate)

Organism: Arabidopsis thaliana
Source: AraCyc PMN 17

Identifier: PWY-5910
Pathway class: Diterpenoid Biosynthesis; Geranylgeranyl Diphosphate Biosynthesis
Sub-pathways: geranylgeranyl pyrophosphate biosynthesis; trans, trans-farnesyl pyrophosphate biosynthesis; mevalonate pathway I (eukaryotes and bacteria)
Linked pathways: geranylgeranyl pyrophosphate -> ent-kaurene biosynthesis I -> phytyl pyrophosphate biosynthesis

Reactions in order:
[trans, trans-farnesyl pyrophosphate biosynthesis]
1. prenyl pyrophosphate + isopentenyl pyrophosphate => geranyl pyrophosphate + pyrophosphate (EC 2.5.1.1; GPPSYN-RXN)
   enzyme: dimethylallyltranstransferase, encoded by FPS1 (AT5G47770); evidence: PMID 8631820, 7858223. Note: The Arabidopsis thaliana gene FPS1 was shown to complement the mutant phenotype of the Saccharomyces cerevisiae mutant strain CC25 which bears a leaky mutation (erg20) preventing the condensation of GPP with IPP to form FPP, resulting in a lethal phenotype [PMID 7858223]. The complementation experiment therefore demonstrates the ability of FPS to catalyze the conversion of GPP into FPP. Moreover, the Arabidopsis gene was also able to complement another S. cerevisiae mutant strain (DD163) where the FPP synthase gene was fully disrupted, showing that the FPS1 catalyzes both IPP condensation steps [PMID 7858223].
   enzyme: Heterodimeric geranylgeranyl pyrophosphate synthase large subunit 2, encoded by GGPS2 (AT2G23800); evidence: PMID 10759500, 9150607. Note: The Arabidopsis thaliana gene GGPS2 when expressed in recombinant E.coli was shown to encode for a protein catalyzing the condensation of farnesyl pyrophosphate (FPP) and isopentenyl pyrophosphate (IPP) to produce geranylgeranyl diphosphate (GGPP) [PMID 9150607]. In the same study, Arabidopsis GGPS2 was expressed in a strain of E.coli containing all the metabolic E. uredovora genes required for the biosynthesis of carotenoids from GGPP. This systems uses a visible screen (yellow color) to determine the expression of a protein with geranylgeranyl pyrophosphate synthase activity such as AtGGPS2 [PMID 9150607]. In planta, the protein was shown to be localized in the endoplasmic reticulum of epidermal cells and leaf guard cells, most likely in its membrane [PMID 10759500].
   enzyme: dimethylallyltranstransferase, encoded by AT4G38460, AT3G14510, AT3G14530
   enzyme: geranylpyrophosphate synthase, encoded by GPPS (AT2G34630); evidence: PMID 11069698. Note: The Arabidopsis thaliana protein encoded by the GPPS gene was expressed in E. coli. Extracts of the bacteria recombinantly expressing the heterologous protein were shown to catalyze the condensation of DMAPP and IPP into GPP [PMID 11069698]. The protein fused to the reporter GFP was shown to localize in the chloroplasts of Arabidopsis leaves. The enzyme was not able to accept any other allylic diphosphate substrates (GPP, FPP, GGPP) for prenyl condensation [PMID 11069698].
   enzyme: Geranylgeranyl pyrophosphate synthase 6, mitochondrial, encoded by GGPS6 (AT1G49530); evidence: PMID 9349257, 10759500. Note: The Arabidopsis thaliana gene GGPS6 when expressed in recombinant E.coli was shown to encode for a protein catalyzing the condensation of farnesyl pyrophosphate (FPP) and isopentenyl pyrophosphate (IPP) to produce geranylgeranyl diphosphate (GGPP) [PMID 9349257]. In the same study, Arabidopsis GGPS6 was expressed in a strain of E.coli containing all the metabolic E. uredovora genes required for the biosynthesis of carotenoids from GGPP. This systems uses a visible screen (yellow color) to determine the expression of a protein with geranylgeranyl pyrophosphate synthase activity such as AtGGPS6 [PMID 9349257]. In planta, the protein was shown to be localized in the mitochondria of hypocotyl epidermal cells [PMID 10759500].
   enzyme: dimethylallyltranstransferase, encoded by FPS2 (AT4G17190); evidence: PMID 8631820
   enzyme: Geranylgeranyl pyrophosphate synthase 3, chloroplastic, encoded by GGPS3 (AT3G14550); evidence: PMID 10759500. Note: The Arabidopsis thaliana gene GGPS3 when expressed in recombinant E.coli was shown to encode for a protein catalyzing the condensation of farnesyl pyrophosphate (FPP) and isopentenyl pyrophosphate (IPP) to produce geranylgeranyl diphosphate (GGPP) [PMID 10759500]. In planta, this geranylgeranyl pyrophosphate synthase was shown to be translocated into pea chloroplasts; a result that was confirmed by the detection of the GFP-fused protein in the chloroplasts of epidermal cells and leaf guard cells, and in the etioplasts of roots [PMID 10759500].
   enzyme: Geranylgeranyl pyrophosphate synthase 10, mitochondrial, encoded by AT3G20160
   enzyme: Geranylgeranyl pyrophosphate synthase 12, chloroplastic, encoded by AT3G32040
   enzyme: Geranylgeranyl pyrophosphate synthase 7, chloroplastic, encoded by AT2G18620
   enzyme: Heterodimeric geranylgeranyl pyrophosphate synthase large subunit 1, chloroplastic, encoded by GGPS1 (AT4G36810); evidence: PMID 10759500, 8016276. Note: The Arabidopsis thaliana gene GGPS1 when expressed in recombinant E.coli was shown to encode for a protein catalyzing the condensation of farnesyl pyrophosphate (FPP) and isopentenyl pyrophosphate (IPP) to produce geranylgeranyl diphosphate (GGPP) [PMID 10759500]. In planta, the protein was shown to be localized in the chloroplasts of epidermal cells and leaf guard cells, and in the etioplasts of roots [PMID 10759500].
   enzyme: Geranylgeranyl pyrophosphate synthase 11, chloroplastic, encoded by AT3G29430
   enzyme: Geranylgeranyl pyrophosphate synthase 4, encoded by GGPS4 (AT2G18640); evidence: PMID 10759500. Note: The Arabidopsis thaliana gene GGPS4 when expressed in recombinant E.coli was shown to encode for a protein catalyzing the condensation of farnesyl pyrophosphate (FPP) and isopentenyl pyrophosphate (IPP) to produce geranylgeranyl diphosphate (GGPP) [PMID 10759500]. In planta, this geranylgeranyl pyrophosphate synthase was shown to be localized in the endoplasmic reticulum of epidermal cells and leaf guard cells, most likely in its membrane [PMID 10759500].
2. geranyl pyrophosphate + isopentenyl pyrophosphate => (2E,6E)-farnesyl pyrophosphate + pyrophosphate (EC 2.5.1.10; FPPSYN-RXN)
   enzyme: geranyltranstransferase, encoded by FPS1 (AT5G47770); evidence: PMID 8631820, 7858223. Note: The Arabidopsis thaliana gene FPS1 was shown to complement the mutant phenotype of the Saccharomyces cerevisiae mutant strain CC25 which bears a leaky mutation (erg20) preventing the condensation of GPP with IPP to form FPP, resulting in a lethal phenotype [PMID 7858223]. The complementation experiment therefore demonstrates the ability of FPS to catalyze the conversion of GPP into FPP. Moreover, the Arabidopsis gene was also able to complement another S. cerevisiae mutant strain (DD163) where the FPP synthase gene was fully disrupted, showing that the FPS1 catalyzes both IPP condensation steps [PMID 7858223].
   enzyme: Solanesyl pyrophosphate synthase 1, encoded by SPS1 (AT1G78510); located in endoplasmic reticulum; evidence: PMID 12437513, 15653808, 15784989. Note: The Arabidopsis thaliana SPS1 gene was shown to encode a protein with polyprenyl diphosphate synthase activity [PMID 12437513, 15653808]. This was assessed both by phenotypical complementation of the Schizosaccharomyces pombe mutant strain Δdps1 and Δdls1 [PMID 15653808] (note that the recombinant protein was a 45-aminoacid mitochondrial targeting signal from Ppt1, which is known to be located in the mitochondria) and the purification and assay of a recombinant form of the protein [PMID 12437513]. In the latter experiment, it was shown that the enzyme can use FPP or GGPP as substrate and catalyzes the formation of a variety of polyprenyl diphosphate products ranging from C25 (geranylgeranyl pyrophosphate) to C45 (all-trans-nonaprenyl diphosphate) (SPP) but the majority is released as SPP especially when GGPP is used as the substrate [PMID 12437513]. Further enzyme characterization demonstrated that GGPP is preferred as a substrate over FPP [PMID 12437513]. Arabidopsis thaliana possesses two isozymes that catalyze the same reaction. SPS2 supplies the precursor of the plastoquinone side-chain, while SPS1 contributes to the biosynthesis of the ubiquinone side-chain [PMID 15784989].
   enzyme: Heterodimeric geranylgeranyl pyrophosphate synthase large subunit 2, encoded by GGPS2 (AT2G23800); evidence: PMID 10759500, 9150607. Note: The Arabidopsis thaliana gene GGPS2 when expressed in recombinant E.coli was shown to encode for a protein catalyzing the condensation of farnesyl pyrophosphate (FPP) and isopentenyl pyrophosphate (IPP) to produce geranylgeranyl diphosphate (GGPP) [PMID 9150607]. In the same study, Arabidopsis GGPS2 was expressed in a strain of E.coli containing all the metabolic E. uredovora genes required for the biosynthesis of carotenoids from GGPP. This systems uses a visible screen (yellow color) to determine the expression of a protein with geranylgeranyl pyrophosphate synthase activity such as AtGGPS2 [PMID 9150607]. In planta, the protein was shown to be localized in the endoplasmic reticulum of epidermal cells and leaf guard cells, most likely in its membrane [PMID 10759500].
   enzyme: (2E,6E)-farnesyl diphosphate synthase, encoded by AT4G38460, AT3G14510, AT3G14530
   enzyme: Geranylgeranyl pyrophosphate synthase 6, mitochondrial, encoded by GGPS6 (AT1G49530); evidence: PMID 9349257, 10759500. Note: The Arabidopsis thaliana gene GGPS6 when expressed in recombinant E.coli was shown to encode for a protein catalyzing the condensation of farnesyl pyrophosphate (FPP) and isopentenyl pyrophosphate (IPP) to produce geranylgeranyl diphosphate (GGPP) [PMID 9349257]. In the same study, Arabidopsis GGPS6 was expressed in a strain of E.coli containing all the metabolic E. uredovora genes required for the biosynthesis of carotenoids from GGPP. This systems uses a visible screen (yellow color) to determine the expression of a protein with geranylgeranyl pyrophosphate synthase activity such as AtGGPS6 [PMID 9349257]. In planta, the protein was shown to be localized in the mitochondria of hypocotyl epidermal cells [PMID 10759500].
   enzyme: geranyltranstransferase, encoded by FPS2 (AT4G17190); evidence: PMID 8631820
   enzyme: Geranylgeranyl pyrophosphate synthase 3, chloroplastic, encoded by GGPS3 (AT3G14550); evidence: PMID 10759500. Note: The Arabidopsis thaliana gene GGPS3 when expressed in recombinant E.coli was shown to encode for a protein catalyzing the condensation of farnesyl pyrophosphate (FPP) and isopentenyl pyrophosphate (IPP) to produce geranylgeranyl diphosphate (GGPP) [PMID 10759500]. In planta, this geranylgeranyl pyrophosphate synthase was shown to be translocated into pea chloroplasts; a result that was confirmed by the detection of the GFP-fused protein in the chloroplasts of epidermal cells and leaf guard cells, and in the etioplasts of roots [PMID 10759500].
   enzyme: Geranylgeranyl pyrophosphate synthase 10, mitochondrial, encoded by AT3G20160
   enzyme: Geranylgeranyl pyrophosphate synthase 12, chloroplastic, encoded by AT3G32040
   enzyme: Geranylgeranyl pyrophosphate synthase 7, chloroplastic, encoded by AT2G18620
   enzyme: Heterodimeric geranylgeranyl pyrophosphate synthase large subunit 1, chloroplastic, encoded by GGPS1 (AT4G36810); evidence: PMID 10759500, 8016276. Note: The Arabidopsis thaliana gene GGPS1 when expressed in recombinant E.coli was shown to encode for a protein catalyzing the condensation of farnesyl pyrophosphate (FPP) and isopentenyl pyrophosphate (IPP) to produce geranylgeranyl diphosphate (GGPP) [PMID 10759500]. In planta, the protein was shown to be localized in the chloroplasts of epidermal cells and leaf guard cells, and in the etioplasts of roots [PMID 10759500].
   enzyme: Geranylgeranyl pyrophosphate synthase 11, chloroplastic, encoded by AT3G29430
   enzyme: Geranylgeranyl pyrophosphate synthase 4, encoded by GGPS4 (AT2G18640); evidence: PMID 10759500. Note: The Arabidopsis thaliana gene GGPS4 when expressed in recombinant E.coli was shown to encode for a protein catalyzing the condensation of farnesyl pyrophosphate (FPP) and isopentenyl pyrophosphate (IPP) to produce geranylgeranyl diphosphate (GGPP) [PMID 10759500]. In planta, this geranylgeranyl pyrophosphate synthase was shown to be localized in the endoplasmic reticulum of epidermal cells and leaf guard cells, most likely in its membrane [PMID 10759500].
[geranylgeranyl pyrophosphate biosynthesis]
3. (2E,6E)-farnesyl pyrophosphate + isopentenyl pyrophosphate => geranylgeranyl pyrophosphate + pyrophosphate (EC 2.5.1.29; FARNESYLTRANSTRANSFERASE-RXN)
   enzyme: geranylgeranyl diphosphate synthase, encoded by SPS1 (AT1G78510); located in endoplasmic reticulum; evidence: PMID 12437513, 15653808, 15784989. Note: The Arabidopsis thaliana SPS1 gene was shown to encode a protein with polyprenyl diphosphate synthase activity [PMID 12437513, 15653808]. This was assessed both by phenotypical complementation of the Schizosaccharomyces pombe mutant strain Δdps1 and Δdls1 [PMID 15653808] (note that the recombinant protein was a 45-aminoacid mitochondrial targeting signal from Ppt1, which is known to be located in the mitochondria) and the purification and assay of a recombinant form of the protein [PMID 12437513]. In the latter experiment, it was shown that the enzyme can use FPP or GGPP as substrate and catalyzes the formation of a variety of polyprenyl diphosphate products ranging from C25 (geranylgeranyl pyrophosphate) to C45 (all-trans-nonaprenyl diphosphate) (SPP) but the majority is released as SPP especially when GGPP is used as the substrate [PMID 12437513]. Further enzyme characterization demonstrated that GGPP is preferred as a substrate over FPP [PMID 12437513]. Arabidopsis thaliana possesses two isozymes that catalyze the same reaction. SPS2 supplies the precursor of the plastoquinone side-chain, while SPS1 contributes to the biosynthesis of the ubiquinone side-chain [PMID 15784989].
   enzyme: geranylgeranyl pyrophosphate synthase, encoded by GGPS2 (AT2G23800); evidence: PMID 10759500, 9150607. Note: The Arabidopsis thaliana gene GGPS2 when expressed in recombinant E.coli was shown to encode for a protein catalyzing the condensation of farnesyl pyrophosphate (FPP) and isopentenyl pyrophosphate (IPP) to produce geranylgeranyl diphosphate (GGPP) [PMID 9150607]. In the same study, Arabidopsis GGPS2 was expressed in a strain of E.coli containing all the metabolic E. uredovora genes required for the biosynthesis of carotenoids from GGPP. This systems uses a visible screen (yellow color) to determine the expression of a protein with geranylgeranyl pyrophosphate synthase activity such as AtGGPS2 [PMID 9150607]. In planta, the protein was shown to be localized in the endoplasmic reticulum of epidermal cells and leaf guard cells, most likely in its membrane [PMID 10759500].
   enzyme: geranylgeranyl diphosphate synthase, encoded by AT1G36623, AT4G38460, AT3G14510, AT3G14530
   enzyme: geranylgeranyl diphosphate synthase, encoded by SPS2 (AT1G17050); located in chloroplast; evidence: PMID 15653808, 12437513, 15784989. Note: The Arabidopsis thaliana SPS2 gene was shown to encode a protein with polyprenyl diphosphate synthase activity [PMID 15653808]. This was assessed by phenotypical complementation of the Schizosaccharomyces pombe mutant strains Δdps1 and Δdls1 [PMID 15653808] (note that the recombinant protein was a 45-aminoacid mitochondrial targeting signal from Ppt1, which is known to be located in the mitochondria) and the purification and assay of a recombinant form of the protein [PMID 12437513]. Arabidopsis thaliana possesses two isozymes that catalyze the same reaction. SPS2 supplies the precursor of the plastoquinone side-chain, while SPS1 contributes to the biosynthesis of the ubiquinone side-chain [PMID 15784989]. Characterization of the enzyme in vitro shows that SPS2 can use FPP or GGPP as substrates and catalyzes the formation of a variety of polyprenyl diphosphate products ranging from C25 (geranylgeranyl pyrophosphate) to C45 (all-trans-nonaprenyl diphosphate) (SPP) but the majority is released as SPP [PMID 15784989], especially when GGPP is used as the substrate. GGPP is the preferred substrate over FPP for SPS2 [PMID 15784989] and SPS1[PMID 12437513]
   enzyme: geranylgeranyl pyrophosphate synthase, encoded by GGPS6 (AT1G49530); evidence: PMID 9349257, 10759500. Note: The Arabidopsis thaliana gene GGPS6 when expressed in recombinant E.coli was shown to encode for a protein catalyzing the condensation of farnesyl pyrophosphate (FPP) and isopentenyl pyrophosphate (IPP) to produce geranylgeranyl diphosphate (GGPP) [PMID 9349257]. In the same study, Arabidopsis GGPS6 was expressed in a strain of E.coli containing all the metabolic E. uredovora genes required for the biosynthesis of carotenoids from GGPP. This systems uses a visible screen (yellow color) to determine the expression of a protein with geranylgeranyl pyrophosphate synthase activity such as AtGGPS6 [PMID 9349257]. In planta, the protein was shown to be localized in the mitochondria of hypocotyl epidermal cells [PMID 10759500].
   enzyme: geranylgeranyl pyrophosphate synthase, encoded by GGPS3 (AT3G14550); evidence: PMID 10759500. Note: The Arabidopsis thaliana gene GGPS3 when expressed in recombinant E.coli was shown to encode for a protein catalyzing the condensation of farnesyl pyrophosphate (FPP) and isopentenyl pyrophosphate (IPP) to produce geranylgeranyl diphosphate (GGPP) [PMID 10759500]. In planta, this geranylgeranyl pyrophosphate synthase was shown to be translocated into pea chloroplasts; a result that was confirmed by the detection of the GFP-fused protein in the chloroplasts of epidermal cells and leaf guard cells, and in the etioplasts of roots [PMID 10759500].
   enzyme: farnesyltranstransferase, encoded by AT3G20160, AT3G32040, AT2G18620, AT3G29430
   enzyme: farnesyltranstransferase, encoded by FTA (AT3G59380); evidence: PMID 11500541, 15469499
   enzyme: geranylgeranyl pyrophosphate synthase, encoded by GGPS1 (AT4G36810); evidence: PMID 10759500, 8016276. Note: The Arabidopsis thaliana gene GGPS1 when expressed in recombinant E.coli was shown to encode for a protein catalyzing the condensation of farnesyl pyrophosphate (FPP) and isopentenyl pyrophosphate (IPP) to produce geranylgeranyl diphosphate (GGPP) [PMID 10759500]. In planta, the protein was shown to be localized in the chloroplasts of epidermal cells and leaf guard cells, and in the etioplasts of roots [PMID 10759500].
   enzyme: geranylgeranyl pyrophosphate synthase, encoded by GGPS4 (AT2G18640); evidence: PMID 10759500. Note: The Arabidopsis thaliana gene GGPS4 when expressed in recombinant E.coli was shown to encode for a protein catalyzing the condensation of farnesyl pyrophosphate (FPP) and isopentenyl pyrophosphate (IPP) to produce geranylgeranyl diphosphate (GGPP) [PMID 10759500]. In planta, this geranylgeranyl pyrophosphate synthase was shown to be localized in the endoplasmic reticulum of epidermal cells and leaf guard cells, most likely in its membrane [PMID 10759500].
[mevalonate pathway I (eukaryotes and bacteria)]
4. 2 acetyl-CoA <=> acetoacetyl-CoA + coenzyme A (EC 2.3.1.16, 2.3.1.9; ACETYL-COA-ACETYLTRANSFER-RXN)
   enzyme: acetoacetyl-CoA thiolase, encoded by AACT2 (AT5G48230); evidence: PMID 22332816. Note: AACT2 has acetoacetyl-CoA thiolase activity based on its ability to complement a yeast Δerg10 mutant and in vitro assays using recombinant protein [PMID 22332816]. Compared to its Arabidopsis ortholog, AACT1, it has a 6-fold higher catalytic efficiency in vitro (kcat of 503 +/- 26 vs. 87 +/- 5 min -1) [PMID 22332816]. In Arabidopsis, this enzyme likely plays a major role in providing the necessary acetoacetyl-CoA for the cytosolic mevalonate pathway for isoprenoid production. Consistent with this hypothesis RNAi plants with reduced levels of AACT2 have root phytosterol profiles that differ both qualitatively and quantitatively from wild type plants and accompanying phenotypic abornmalities such as decreased cell number, decreased cell size, increased sterility, and reduced seed yield [PMID 22332816]. In addition, aact2 mutants have defects in embryogenesis and male gamete formation. The transcript expression pattern of AACT2 correlates with many of the observed phenotypic defects as high levels of AACT2 promoter-driven GUS expression can be detected in root tips, top stems, young leaves, and anthers. Its protein levels also seem to be higher that that of AACT1 in most parts of the plant [PMID 22332816].
   enzyme: acetoacetyl-CoA thiolase, encoded by AACT1 (AT5G47720); evidence: PMID 22332816. Note: AACT1 has acetoacetyl-CoA thiolase activity based on its ability to complement a yeast Δerg10 mutant and in vitro assays using recombinant protein [PMID 22332816]. Compared to its Arabidopsis ortholog AACT2, it has a 6-fold lower catalytic efficiency in vitro (kcat of 87 +/- 5 vs. 503 +/- 26 min -1) [PMID 22332816]. In Arabidopsis, acetoacetyl-CoA thiolases plays a major role in providing the necessary acetoacetyl-CoA for the cytosolic mevalonate pathway for isoprenoid production. However, given its higher catalytic efficiency and higher level of protein expression throughout much of the plant, AACT2 appears to be the dominant enzyme in vivo. Consistent with this hypothesis RNAi plants with reduced levels of AACT2 have root phytosterol profiles that differ both qualitatively and quantitatively from wild type plants and accompanying phenotypic abornmalities such as decreased cell number, decreased cell size, increased sterility, and reduced seed yield [PMID 22332816]. In addition, aact2 mutants have defects in embryogenesis and male gamete formation. Meanwhile, aact1 mutant plants appear normal and have no obvious aberrant phenotypes. AACT1 promoter GUS experiments suggest that AACT1 expression is likely highest in the vascular system of various organs [PMID 22332816].
5. acetoacetyl-CoA + H2O + acetyl-CoA => H+ + coenzyme A + (S)-3-hydroxy-3-methylglutaryl-CoA (EC 2.3.3.10; HYDROXYMETHYLGLUTARYL-COA-SYNTHASE-RXN)
   enzyme: 3-hydroxy-3-methylglutaryl coenzyme A synthase, encoded by BAP1 (AT4G11820); evidence: PMID 8566777, 1685759, 8123686, 15233626. Note: The Arabidopsis thaliana BAP1 gene was heterologously expressed in the Saccharomyces cerevisiae erg11 (deficient in hydroxymethylglutaryl-CoA synthase (HMGS) activity) and erg10 (deficient in acetyl-CoA C-acetyltransferase (AACT) activity). The Arabidopsis gene was only able to complement the erg11 mutation and is therefore thought to only have HMGS activity [PMID 8566777], although it had been previously postulated that in plants both reactions were catalyzed by a single enzyme [PMID 8123686] [PMID 1685759]. The isolation and characterization of hydroxymethylglutaryl-CoA synthase from Brassica juncea demonstrates that the two consecutive steps are carried out by two independent proteins [PMID 15233626].
6. 2 H+ + 2 NADPH + (S)-3-hydroxy-3-methylglutaryl-CoA <=> 2 NADP+ + coenzyme A + (R)-mevalonate (EC 1.1.1.34; 1.1.1.34-RXN)
   enzyme: 3-hydroxy-3-methylglutaryl coenzyme A reductase, encoded by HMG1 (AT1G76490); located in endoplasmic reticulum lumen, vacuole; evidence: PMID 2649893, 15618432. Note: The Arabidopsis thaliana HMG1 gene was heterologously expressed in the Saccharomyces cerevisiae hmg- (this strain lacks both hydroxymethylglutaryl-CoA (HMG-CoA) reductase isozymes and is therefore devoid of HMG-CoA reductase activity). The Arabidopsis gene was only able to complement the hmg- mutation and is therefore thought to only have HMG-CoA reductase activity [PMID 2649893]. The HMG1 was found within the ER, and bound to sperical structures located in the cytoplasm and within the central vacuole of differentiating cotyledon cells[PMID 15618432]
   enzyme: 3-hydroxy-3-methylglutaryl coenzyme A reductase, encoded by HMG2 (AT2G17370); evidence: PMID 7780305
7. (R)-mevalonate + ATP <=> H+ + (R)-5-phosphomevalonate + ADP (EC 2.7.1.36; MEVALONATE-KINASE-RXN)
   enzyme: mevalonate kinase, encoded by MVK (AT5G27450); evidence: PMID 10794536, 7958957. Note: The Arabidopsis thaliana MVK gene was heterologously expressed in two Saccharomyces cerevisiae mutant strains, the temperature-sensitive mutant AO123 (MATα, erg12-1, ura3-1) and a strain containing a disrupted erg12 copy. The Arabidopsis gene restored growth for both strains albeit not to wildtype levels [PMID 7958957]. Mevalonate kinase activity was also detected when the Arabidopsis gene was heterologously expressed in E. coli [PMID 7958957].
8. (R)-5-phosphomevalonate + ATP <=> (R)-mevalonate pyrophosphate + ADP (EC 2.7.4.2; PHOSPHOMEVALONATE-KINASE-RXN)
   enzyme: phosphomevalonate kinase, encoded by AT1G31910
9. (R)-mevalonate pyrophosphate + ATP => phosphate + CO2 + isopentenyl pyrophosphate + ADP (EC 4.1.1.33; DIPHOSPHOMEVALONTE-DECARBOXYLASE-RXN)
   enzyme: diphosphomevalonate decarboxylase, encoded by AT3G54250
   enzyme: mevalonate diphosphate decarboxylase, encoded by MVD1 (AT2G38700.1)
10. isopentenyl pyrophosphate <=> prenyl pyrophosphate (EC 5.3.3.2; IPPISOM-RXN)
   enzyme: isopentenyl-diphosphate delta-isomerase, encoded by IPP2 (AT3G02780); evidence: PMID 9484444, 18303110. Note: The Arabidopsis thaliana IPP2 gene was heterologously expressed in E. coli. Clarified crude extracts containing IPP2 were shown to possess isopentenyl diphosphate (IPP) isomerase activity, well above background levels [PMID 9484444]. This enzyme allows for the interconversion of IPP with dimethylallyldiphosphate (DMAPP). There is genetic evidence that this protein functions in the mevalonate pathway I (eukaryotes and bacteria) but not the MEP biosynthetic pathway [PMID 18303110].
   enzyme: isopentenyl diphosphate isomerase, encoded by IPP2 (AT3G02780); evidence: PMID 9484444, 18303110. Note: The Arabidopsis thaliana IPP2 gene was heterologously expressed in E. coli. Clarified crude extracts containing IPP2 were shown to possess isopentenyl diphosphate (IPP) isomerase activity, well above background levels [PMID 9484444]. This enzyme allows for the interconversion of IPP with dimethylallyldiphosphate (DMAPP). There is genetic evidence that this protein functions in the mevalonate pathway I (eukaryotes and bacteria) but not the MEP biosynthetic pathway [PMID 18303110].
   enzyme: isopentenyl-diphosphate delta-isomerase, encoded by IPP1 (AT5G16440); evidence: PMID 9484444, 18303110. Note: The Arabidopsis thaliana IPP1 gene was heterologously expressed in E. coli. Clarified crude extracts containing IPP1 were shown to possess isopentenyl diphosphate (IPP) isomerase activity, well above background levels [PMID 9484444]. This enzyme allows for the interconversion of IPP with dimethylallyldiphosphate (DMAPP). There is genetic evidence that this protein functions in the mevalonate pathway I (eukaryotes and bacteria) but not the MEP biosynthetic pathway [PMID 18303110].
   enzyme: isopentenyl diphosphate isomerase, encoded by IPP1 (AT5G16440); evidence: PMID 9484444, 18303110. Note: The Arabidopsis thaliana IPP1 gene was heterologously expressed in E. coli. Clarified crude extracts containing IPP1 were shown to possess isopentenyl diphosphate (IPP) isomerase activity, well above background levels [PMID 9484444]. This enzyme allows for the interconversion of IPP with dimethylallyldiphosphate (DMAPP). There is genetic evidence that this protein functions in the mevalonate pathway I (eukaryotes and bacteria) but not the MEP biosynthetic pathway [PMID 18303110].

Genes (30): FPS1, GGPS2, GGR, AT3G14510, GPS1, GGPS6, FPS2, GGPS3, AT3G20160, AT3G32040, AT2G18620, GGPS1, AT3G29430, AT3G14530, GGPS4, SPS1, AT1G36623, SPS2, FTA, ACAT2, AACT1, HMGS, HMG1, HMG2, MK, AT1G31910, AT3G54250, MVD1, IPP2, IPP1
